# solute carrier family 38 (sodium-coupled neutral amino acid transporter), member 2
KEGG ortholog K14207
Symbol: SLC38A2, SNAT2

## Pathways
- Glutamatergic synapse (map04724)
- GABAergic synapse (map04727)
- Protein digestion and absorption (map04974)

## Functional classification
- KEGG Orthology (KO) > Brite Hierarchies > Protein families: signaling and cellular processes > Transporters
- Transporters > Solute carrier family (SLC) > SLC38: System A and System N sodium-coupled neutral amino acid transporter

## Genes in model organisms
- Homo sapiens (human): SLC38A2
- Mus musculus (house mouse): Slc38a2
- Arabidopsis thaliana (thale cress): AT3G30390, AT5G38820
- Rattus norvegicus (rat): Slc38a2
- Danio rerio (zebrafish): slc38a2
- Oryza sativa japonica (Japanese rice): 4328577, 4330594, 4340751, 4341591

## Cross-references
- TC: 2.A.18.6.4 2.A.18.6.5

## References
- Hatanaka T et al. Primary structure, functional characteristics and tissue expression pattern of human ATA2, a subtype of amino acid transport system A. Biochim Biophys Acta 1467:1-6 (2000) doi:10.1016/s0005-2736(00)00252-2
- Yao D et al. A novel system A isoform mediating Na+/neutral amino acid cotransport. J Biol Chem 275:22790-7 (2000) doi:10.1074/jbc.M002965200
- Sundberg BE et al. The evolutionary history and tissue mapping of amino acid transporters belonging to solute carrier families SLC32, SLC36, and SLC38. J Mol Neurosci 35:179-93 (2008) doi:10.1007/s12031-008-9046-x
